Tyrobp (MGI:MGI:1277211)
GO-CAM causal activity model. Organism: Mus musculus.

Annotated activities:
- Tyrobp acts causally upstream of or within regulation of osteoclast development [genetic interaction: PMID 22451653]
- Tyrobp acts causally upstream of or within osteoclast differentiation [mutant phenotype: PMID 21841309]
- Tyrobp has protein binding; input Klrk1 [physical interaction: PMID 12426565]
- Tyrobp has protein binding; input Siglec15 [physical interaction: PMID 22451653]
- Tyrobp has protein binding; input Treml4 [physical interaction: PMID 19155473]
- Tyrobp has protein binding; input Rhbdd3 [physical interaction: PMID 23610400]
- Tyrobp has protein binding; input Cd300c2 [physical interaction: PMID 12874256]